AMP biosynthesis via de novo pathway in Saccharomyces cerevisiae (strain RM11-1a) (Baker's yeast)

Class: Purine metabolism

Sub-pathway: AMP from IMP
Step 1 of 2: Adenylosuccinate synthetase, gene ADE12, UniProt B3LP64, EC 6.3.4.4
  IMP + L-aspartate + GTP = N(6)-(1,2-dicarboxyethyl)-AMP + GDP + phosphate + 2 H(+) [RHEA:15753]
  Cofactors: Mg(2+)
  Location: Cytoplasm
  Evidence for the pathway: by sequence model
